Drug: Moxidectin (USP/INN)
KEGG drug D05084
Also called: Moxidectin (TN)

## Properties
* Formula: C37H53NO8
* Exact mass: 639.3771
* Mol weight: 639.82

## Efficacy
* Antiparasitic

## Diseases
* Onchocerciasis

## Classification
* Anatomical Therapeutic Chemical (ATC) classification > P ANTIPARASITIC PRODUCTS, INSECTICIDES AND REPELLENTS > P02 ANTHELMINTICS > P02C ANTINEMATODAL AGENTS > P02CX Other antinematodals > P02CX03 Moxidectin
* USP drug classification > Antiparasitics > Anthelmintics > Moxidectin
* Animal drugs in Japan > 97  Agents against pathogenic micro-organisms and parasites (except biological products and disinfectants) > 975  Anthelmintics for digestive organs > 9759  Other anthelmintics for digestive organs
* Antimicrobials > Antiparasitics > Antinematodal agents > Others

## Comment
* Avermectin derivative
* ATC code: P02CX03
* Product: D05084<US>

## Cross-references
* CAS: 113507-06-5
* PubChem: 47206811
* ChEBI: 183811
* LigandBox: D05084
* NIKKAJI: J481.172K
